Regulatory mechanism of mechanical loading on bone metabolism
Research progress on mesenchymal stem cell-derived exosomes in the treatment of osteoporosis induced by knee osteoarthritis (Review). Hai-Yan Xue, et al. Int J Mol Med. 2025 Oct;56(4). PMC12339181, F12

Regulatory mechanism of mechanical loading on bone metabolism. Mechanical stimulation promotes bone formation through the activation of key pathways: IGF-1/PI3K/Akt/mTOR signaling enhances osteoblast activity; RANKL/RANK/OPG axis modulation favors bone formation over resorption; the COX-2/PGE2 cascade stimulates osteogenesis; and Wnt/β-catenin pathway activation drives osteogenic differentiation. Conversely, mechanical unloading suppresses these pro-osteogenic signals while upregulating bone-resorbing pathways (for example, increasing the RANKL/OPG ratio and increasing DKK1/SOST expression), ultimately leading to bone loss. RANKL, receptor activator of nuclear factor-kappaB ligand; OPG, osteoprotegerin; DKK1, Dickkopf-1; SOST, sclerostin; LRP5/6, low-density lipoprotein receptor-related protein 5/6; COX-2, cyclooxygenase-2; PGE2, prostaglandin E2; IGF-1, insulin-like growth factor 1; PI3K, phosphatidylinositol 3-kinase; mTOR, mechanistic target of rapamycin; AKT, protein kinase B; NFATc1, nuclear factor of activated T cells 1. The arrows indicate the direction of change: ↑, increased expression/activity; ↓, decreased expression/inhibition

Candidate Homo sapiens genes, from OCR of the figure and alias matching: SOST, IGF1, LRP6, LRP5, NFATC1, RUNX2, MTOR
